Organism: Escherichia coli K-12
EC: 1.1.1.60
Copies in the complex: 4

## Function
Involved in 3-hydroxyisobutyrate dehydrogenase activity. (R)-glycerate + NAD(P)(+) = 2-hydroxy-3- oxopropanoate + NAD(P)H.

## Reactions catalysed
Tartronate semialdehyde + NADH + Hydrogen Ion => NAD + Glyceric acid

Enzyme or complex: tartronate semialdehyde reductase 2 (2-hydroxy-3-oxopropionate reductase_, glxR, UniProt P77161)